putranjivain A
Homo sapiens, Comparative Toxicogenomics Database, MeSH C479122

Effects on cell and tissue processes:
- putranjivain A results in decreased histamine secretion by mast cell, in Mast Cells, Cell Line (PMID 24361550)
